Phospholipase D signaling pathway
KEGG reference pathway map04072
Class: Environmental Information Processing > Signal transduction

Phospholipase D (PLD) is an essential enzyme responsible for the production of the lipid second messenger phosphatidic acid (PA), which is involved in fundamental cellular processes, including membrane trafficking, actin cytoskeleton remodeling, cell proliferation and cell survival. PLD activity can be stimulated by a large number of cell surface receptors and is elaborately regulated by intracellular factors, including protein kinase C isoforms, small GTPases of the ARF, Rho and Ras families and the phosphoinositide, phosphatidylinositol 4,5-bisphosphate (PIP2). The PLD-produced PA activates signaling proteins and acts as a node within the membrane to which signaling proteins translocate. Several signaling proteins, including Raf-1 and mTOR, directly bind PA to mediate translocation or activation, respectively.

[Interactions and regulation]
  EGF activates EGFR group (EGFR, PDGFRA, PDGFRB, KIT, INSR).
  EGFR group activates GRB2, SHC1 group (SHC1, SHC2, SHC3, SHC4), GAB1/GAB2, PTPN11 and PIK3CA_B_D/PIK3R1_2_3.
  SHC1 group activates SOS.
  SOS activates HRAS group (HRAS, KRAS, NRAS, MRAS, RRAS, RRAS2).
  HRAS group activates RALGDS.
  RALGDS activates RALA/RALB.
  RALA/RALB activates PLD1_2.
  PLD1_2 activates Phosphatidate.
  Phosphatidate activates MTOR, SPHK, RAF1 and PIP5K.
  RAF1 activates MAP2K1/MAP2K2 by phosphorylation.
  MAP2K1/MAP2K2 activates ERK by phosphorylation.
  SPHK activates Sphingosine 1-phosphate.
  PIP5K activates 1-Phosphatidyl-D-myo-inositol 4,5-bisphosphate.
  1-Phosphatidyl-D-myo-inositol 4,5-bisphosphate activates PLD1_2.
  GRB2 activates SOS.
  PTPN11 activates SOS.
  GAB1/GAB2 activates SOS.
  PIK3CA_B_D/PIK3R1_2_3 activates Phosphatidylinositol-3,4,5-trisphosphate.
  Phosphatidylinositol-3,4,5-trisphosphate activates AKT, ARF1_2/ARF6 and RHOA.
  AKT inhibits TSC1/TSC2 by phosphorylation.
  TSC1/TSC2 inhibits RHEB.
  RHEB activates MTOR.
  RHOA activates PLD1_2.
  ARF1_2/ARF6 activates PLD1_2.
  PDGFA/PDGFB/PDGFC_D activates EGFR group.
  KITLG activates EGFR group.
  INS activates EGFR group.
  PLCG1/PLCG2 activates D-myo-Inositol 1,4,5-trisphosphate and Diacylglycerol.
  Diacylglycerol activates PRKCA.
  PRKCA activates PLD1_2.
  F2 activates AGTR1 group (AGTR1, F2R, GRM1, GRM2, GRM3, GRM4, GRM5, GRM6, GRM7, GRM8, AVPR1A, AVPR1B, AVPR2, LPAR1, LPAR2, LPAR3, LPAR4, LPAR5, LPAR6, PTGFR, CXCR1, CXCR2).
  AGTR1 group indirectly activates PLCB.
  AGTR1 group activates GNA12, GNA13 and GNAS.
  GNA12 activates PTK2B.
  PTK2B activates RHOA.
  PLCB activates Diacylglycerol.
  GNAS activates ADCY1 group (ADCY1, ADCY2, ADCY3, ADCY4, ADCY5, ADCY6, ADCY7, ADCY8, ADCY9).
  ADCY1 group activates 3',5'-Cyclic AMP.
  3',5'-Cyclic AMP activates RAPGEF3/RAPGEF4.
  RAPGEF3/RAPGEF4 activates RRAS/RRAS2.
  RRAS/RRAS2 activates PLD1_2.
  GNA13 activates PIK3CG/PIK3R5_6.
  PIK3CG/PIK3R5_6 activates Phosphatidylinositol-3,4,5-trisphosphate.
  Phosphatidylinositol-3,4,5-trisphosphate activates CYTH.
  CYTH activates ARF1_2.
  ARF1_2 activates PLD1_2.
  AGT activates AGTR1 group.
  IGH activates FCER1A/MS4A2/FCER1G.
  FCER1A/MS4A2/FCER1G activates FYN and SYK.
  FYN activates GAB2 by phosphorylation.
  GAB2 activates PIK3CA_B_D/PIK3R1_2_3.
  SYK activates GAB2 by phosphorylation.
  AVP activates AGTR1 group.
  Prostaglandin F2alpha activates AGTR1 group.
  1-Acyl-sn-glycerol 3-phosphate activates AGTR1 group.
  L-Glutamate activates AGTR1 group.
  IL8 activates AGTR1 group.

[Orthologs on the map]
  1-phosphatidylinositol-4-phosphate 5-kinase (PIP5K, K00889) [EC 2.7.1.68]: human PIP5K1C, PIP5K1A, PIP5K1B; budding yeast MSS4
  diacylglycerol kinase (ATP) (dgkA, DGK, K00901) [EC 2.7.1.107]: human DGKK, DGKA, DGKB, DGKG, DGKH, DGKQ, DGKZ, DGKE, DGKD, DGKI; E. coli dgkA
  phosphatidylinositol-4,5-bisphosphate 3-kinase catalytic subunit alpha/beta/delta (PIK3CA_B_D, K00922) [EC 2.7.1.153]: human PIK3CA, PIK3CB, PIK3CD, PIK3CG
  phospholipid phosphatase (PLPP1_2_3, K01080) [EC 3.1.3.4, 3.1.3.113, 3.1.3.114, 3.1.3.115]: human PLPP1, PLPP2, PLPP3
  phospholipase D1/2 (PLD1_2, K01115) [EC 3.1.4.4]: human PLD1, PLD2; budding yeast SPO14
  phosphatidylinositol phospholipase C, gamma-1 (PLCG1, K01116) [EC 3.1.4.11]: human PLCG1
  coagulation factor II (thrombin) (F2, K01313) [EC 3.4.21.5]: human F2
  dynamin 1/3 (DNM1_3, K01528) [EC 3.6.5.5]: human DNM1, DNM2, DNM3
  phosphoinositide-3-kinase regulatory subunit alpha/beta/delta (PIK3R1_2_3, K02649): human P3R3URF-PIK3R3, PIK3R5, PIK3R1, PIK3R2, PIK3R3
  classical protein kinase C alpha type (PRKCA, K02677) [EC 2.7.11.13]: human PRKCA, PRKCB, PRKCG; budding yeast PKC1
  GTPase HRas (HRAS, K02833): human HRAS
  son of sevenless (SOS, K03099): human SOS1, SOS2; budding yeast CDC25
  coagulation factor II (thrombin) receptor (F2R, PAR1, K03914): human F2R
  angiotensin II receptor type 1 (AGTR1, K04166): human AGTR1
  C-X-C chemokine receptor type 1 (CXCR1, IL8RA, K04175): human CXCR1
  arginine vasopressin receptor 1A (AVPR1A, K04226): human AVPR1A
  arginine vasopressin receptor 1B (AVPR1B, K04227): human AVPR1B
  arginine vasopressin receptor 2 (AVPR2, K04228): human AVPR2
  prostaglandin F receptor (PTGFR, K04262): human PTGFR
  lysophosphatidic acid receptor 6 (LPAR6, P2RY5, K04273): human LPAR6
  lysophosphatidic acid receptor 4 (LPAR4, GPR23, K04275): human LPAR4
  lysophosphatidic acid receptor 1 (LPAR1, EDG2, K04289): human LPAR1
  lysophosphatidic acid receptor 2 (LPAR2, EDG4, K04291): human LPAR2
  lysophosphatidic acid receptor 3 (LPAR3, EDG7, K04294): human LPAR3
  guanine nucleotide-binding protein subunit alpha-12 (GNA12, K04346): human GNA12
  Rap guanine nucleotide exchange factor 4 (RAPGEF4, EPAC2, K04351): human RAPGEF4
  epidermal growth factor (EGF, K04357): human EGF
  platelet-derived growth factor subunit A (PDGFA, K04359): human PDGFA, PDGFB
  epidermal growth factor receptor (EGFR, ERBB1, K04361) [EC 2.7.10.1]: human EGFR
  platelet-derived growth factor receptor alpha (PDGFRA, CD140A, K04363) [EC 2.7.10.1]: human PDGFRA
  growth factor receptor-bound protein 2 (GRB2, K04364): human GRB2
  RAF proto-oncogene serine/threonine-protein kinase (RAF1, K04366) [EC 2.7.11.1]: human RAF1
  mitogen-activated protein kinase kinase 1 (MAP2K1, MEK1, K04368) [EC 2.7.12.2]: human MAP2K1
  mitogen-activated protein kinase kinase 2 (MAP2K2, MEK2, K04369) [EC 2.7.12.2]: human MAP2K2
  mitogen-activated protein kinase 1/3 (ERK, MAPK1_3, K04371) [EC 2.7.11.24]: human MAPK1, MAPK3; budding yeast FUS3, KSS1
  RAC serine/threonine-protein kinase (AKT, K04456) [EC 2.7.11.1]: human AKT3, AKT1, AKT2
  Ras homolog gene family, member A (RHOA, K04513): human RHOA; budding yeast RHO1
  insulin (INS, K04526): human INS
  insulin receptor (INSR, CD220, K04527) [EC 2.7.10.1]: human INSR
  metabotropic glutamate receptor 1 (GRM1, K04603): human GRM1
  metabotropic glutamate receptor 5 (GRM5, K04604): human GRM5
  metabotropic glutamate receptor 2 (GRM2, K04605): human GRM2, GRM3
  metabotropic glutamate receptor 3 (GRM3, K04606): human GRM3
  metabotropic glutamate receptor 4 (GRM4, K04607): human GRM4
  metabotropic glutamate receptor 6 (GRM6, K04608): human GRM6, GRM7, GRM8
  metabotropic glutamate receptor 7 (GRM7, K04609): human GRM7
  metabotropic glutamate receptor 8 (GRM8, K04610): human GRM8
  guanine nucleotide-binding protein G(s) subunit alpha (GNAS, K04632): human GNAS
  guanine nucleotide-binding protein subunit alpha-13 (GNA13, K04639): human GNA13
  sphingosine kinase (SPHK, K04718) [EC 2.7.1.91]: human SPHK2, SPHK1; budding yeast LCB5, LCB4
  C-X-C chemokine receptor type 2 (CXCR2, IL8RB, K05050): human CXCR2
  platelet-derived growth factor receptor beta (PDGFRB, CD140B, K05089) [EC 2.7.10.1]: human PDGFRB
  proto-oncogene tyrosine-protein kinase Kit (KIT, SCFR, K05091) [EC 2.7.10.1]: human KIT
  arginine vasopressin (AVP, K05242): human AVP
  platelet derived growth factor C/D (PDGFC_D, K05450): human PDGFC, PDGFD
  KIT ligand (KITLG, K05461): human KITLG
  tyrosine-protein kinase Fyn (FYN, K05703) [EC 2.7.10.2]: human FYN
  spleen tyrosine kinase (SYK, K05855) [EC 2.7.10.2]: human SYK
  phosphatidylinositol phospholipase C, beta (PLCB, K05858) [EC 3.1.4.11]: human PLCB1, PLCB2, PLCB3, PLCB4
  phosphatidylinositol phospholipase C, gamma-2 (PLCG2, K05859) [EC 3.1.4.11]: human PLCG2
  focal adhesion kinase 2 (PTK2B, FAK2, K05871) [EC 2.7.10.2]: human PTK2B
  SHC-transforming protein 1 (SHC1, K06279): human SHC2, SHC4, SHC3, SHC1
  immunoglobulin heavy chain (IGH, K06856): human IGH
  serine/threonine-protein kinase mTOR (MTOR, FRAP, K07203) [EC 2.7.11.1]: human MTOR; budding yeast TOR1, TOR2
  tuberous sclerosis 1 (TSC1, K07206): human TSC1
  tuberous sclerosis 2 (TSC2, K07207): human TSC2
  Ras homolog enriched in brain (RHEB, K07208): human RHEB; budding yeast RHB1
  tyrosine-protein phosphatase non-receptor type 11 (PTPN11, SHP2, K07293) [EC 3.1.3.48]: human PTPN11
  GTPase KRas (KRAS, KRAS2, K07827): human KRAS; budding yeast RAS2, RAS1
  GTPase NRas (NRAS, K07828): human NRAS
  Ras-related protein R-Ras (RRAS, K07829): human RRAS
  Ras-related protein R-Ras2 (RRAS2, TC21, K07830): human RRAS2
  Ras-related protein M-Ras (MRAS, K07831): human MRAS
  Ras-related protein Ral-A (RALA, K07834): human RALA
  Ras-related protein Ral-B (RALB, K07835): human RALB
  ADP-ribosylation factor 1/2 (ARF1_2, K07937): human ARF1; budding yeast ARF2, ARF1
  ADP-ribosylation factor 6 (ARF6, K07941): human ARF6; budding yeast ARF3
  high affinity immunoglobulin epsilon receptor subunit gamma (FCER1G, K07983): human FCER1G
  Rap guanine nucleotide exchange factor 3 (RAPGEF3, EPAC1, K08014): human RAPGEF3
  adenylate cyclase 1 (ADCY1, K08041) [EC 4.6.1.1]: human ADCY1
  adenylate cyclase 2 (ADCY2, K08042) [EC 4.6.1.1]: human ADCY2
  adenylate cyclase 3 (ADCY3, K08043) [EC 4.6.1.1]: human ADCY3
  adenylate cyclase 4 (ADCY4, K08044) [EC 4.6.1.1]: human ADCY4
  adenylate cyclase 5 (ADCY5, K08045) [EC 4.6.1.1]: human ADCY5
  adenylate cyclase 6 (ADCY6, K08046) [EC 4.6.1.1]: human ADCY6
  adenylate cyclase 7 (ADCY7, K08047) [EC 4.6.1.1]: human ADCY7
  adenylate cyclase 8 (ADCY8, K08048) [EC 4.6.1.1]: human ADCY8
  adenylate cyclase 9 (ADCY9, K08049) [EC 4.6.1.1]: human ADCY9
  high affinity immunoglobulin epsilon receptor subunit alpha (FCER1A, K08089): human FCER1A
  high affinity immunoglobulin epsilon receptor subunit beta (MS4A2, FCER1B, K08090): human MS4A2
  GRB2-associated-binding protein 2 (GAB2, K08091): human GAB2
  lysophosphatidic acid receptor 5 (LPAR5, GPR92, K08390): human LPAR5
  ral guanine nucleotide dissociation stimulator (RALGDS, K08732): human RALGDS
  GRB2-associated-binding protein 1 (GAB1, K09593): human GAB1
  angiotensinogen (AGT, SERPINA8, K09821): human AGT
  interleukin 8 (IL8, CXCL8, K10030): human CXCL8
  lysophosphatidate acyltransferase (AGPAT1_2, K13509) [EC 2.3.1.51]: human AGPAT1, AGPAT2; budding yeast SLC1
  lysophosphatidic acid acyltransferase / lysophosphatidylinositol acyltransferase (AGPAT3_4, K13523) [EC 2.3.1.51, 2.3.1.-]: human AGPAT3, AGPAT4
  cytosolic phospholipase A2 (PLA2G4, CPLA2, K16342) [EC 3.1.1.4]: human PLA2G4B, PLA2G4E, PLA2G4F, PLA2G4D, PLA2G4A, PLA2G4C, JMJD7-PLA2G4B
  platelet-derived growth factor subunit B (PDGFB, K17386): human PDGFB
  SHC-transforming protein 2 (SHC2, K17447): human SHC2
  SHC-transforming protein 3 (SHC3, K17448): human SHC3
  SHC-transforming protein 4 (SHC4, K17449): human SHC4
  cytohesin (CYTH, K18441): human CYTH4, CYTH3, CYTH2, CYTH1
  lysophosphatidiate acyltransferase (AGPAT5, K19007) [EC 2.3.1.51]: human AGPAT5
  phosphatidylinositol-4,5-bisphosphate 3-kinase catalytic subunit gamma (PIK3CG, K21289) [EC 2.7.1.153]: human PIK3CG
  phosphoinositide-3-kinase regulatory subunit 5/6 (PIK3R5_6, K21290): human PIK3R6, PIK3R5
  dynamin 2 (DNM2, K23484) [EC 3.6.5.5]: human DNM2

[Compounds]
  L-Glutamate (C00025)
  Calcium cation (C00076)
  Diacylglycerol (C00165)
  Phosphatidate (C00416)
  3',5'-Cyclic AMP (C00575)
  Prostaglandin F2alpha (C00639)
  1-Acyl-sn-glycerol 3-phosphate (C00681)
  D-myo-Inositol 1,4,5-trisphosphate (C01245)
  1-Phosphatidyl-D-myo-inositol 4,5-bisphosphate (C04637)
  Phosphatidylinositol-3,4,5-trisphosphate (C05981)
  Sphingosine 1-phosphate (C06124)

[Related pathways]
  Glycerolipid metabolism (map00561)
  MAPK signaling pathway (map04010)
  Ras signaling pathway (map04014)
  Calcium signaling pathway (map04020)
  cAMP signaling pathway (map04024)
  Sphingolipid signaling pathway (map04071)
  Endocytosis (map04144)
  mTOR signaling pathway (map04150)
  PI3K-Akt signaling pathway (map04151)
  Fc epsilon RI signaling pathway (map04664)

[References]
  Oude Weernink PA et al. Phospholipase D signaling: orchestration by PIP2 and small GTPases. Naunyn Schmiedebergs Arch Pharmacol 374:399-411 (2007) doi:10.1007/s00210-007-0131-4
  Selvy PE et al. Phospholipase D: enzymology, functionality, and chemical modulation. Chem Rev 111:6064-119 (2011) doi:10.1021/cr200296t
  Brandenburg LO et al. Role of phospholipase d in g-protein coupled receptor function. Membranes (Basel) 4:302-18 (2014) doi:10.3390/membranes4030302
  Oude Weernink PA et al. Dynamic phospholipid signaling by G protein-coupled receptors. Biochim Biophys Acta 1768:888-900 (2007) doi:10.1016/j.bbamem.2006.09.012
  Foster DA et al. Phospholipase D and the maintenance of phosphatidic acid levels for regulation of mammalian target of rapamycin (mTOR). J Biol Chem 289:22583-8 (2014) doi:10.1074/jbc.R114.566091
  Jenkins GM and Frohman MA. Phospholipase D: a lipid centric review. Cell Mol Life Sci 62:2305-16 (2005) doi:10.1007/s00018-005-5195-z
  Metcalfe DD et al. Mechanisms of mast cell signaling in anaphylaxis. J Allergy Clin Immunol 124:639-46; quiz 647-8 (2009) doi:10.1016/j.jaci.2009.08.035
  Kalesnikoff J and Galli SJ. New developments in mast cell biology. Nat Immunol 9:1215-23 (2008) doi:10.1038/ni.f.216
  Cockcroft S et al. Signalling role for ARF and phospholipase D in mast cell exocytosis stimulated by crosslinking of the high affinity FcepsilonR1 receptor. Mol Immunol 38:1277-82 (2002) doi:10.1016/S0161-5890(02)00075-5
  Lee CS et al. The roles of phospholipase D in EGFR signaling. Biochim Biophys Acta 1791:862-8 (2009) doi:10.1016/j.bbalip.2009.04.007
  Lee CS et al. The phox homology domain of phospholipase D activates dynamin GTPase activity and accelerates EGFR endocytosis. Nat Cell Biol 8:477-84 (2006) doi:10.1038/ncb1401
  Kam Y and Exton JH. Role of phospholipase D1 in the regulation of mTOR activity by lysophosphatidic acid. FASEB J 18:311-9 (2004) doi:10.1096/fj.03-0731com
  Kozawa O et al. Involvement of phosphatidylinositol 3'-kinase in stem-cell-factor-induced phospholipase D activation and arachidonic acid release. Eur J Biochem 248:149-55 (1997) PMID:9310372
  Slaaby R et al. Insulin-induced phospholipase D1 and phospholipase D2 activity in human embryonic kidney-293 cells mediated by the phospholipase C gamma and protein kinase C alpha signalling cascade. Biochem J 351 Pt 3:613-9 (2000) doi:10.1042/bj3510613
  Fahimi-Vahid M et al. Distinct signaling pathways mediate cardiomyocyte phospholipase D stimulation by endothelin-1 and thrombin. J Mol Cell Cardiol 34:441-53 (2002) doi:10.1006/jmcc.2002.1525
  Freeman EJ. The Ang II-induced growth of vascular smooth muscle cells involves a phospholipase D-mediated signaling mechanism. Arch Biochem Biophys 374:363-70 (2000) doi:10.1006/abbi.1999.1608
  Naro F et al. Role of phospholipase C and D signalling pathways in vasopressin-dependent myogenic differentiation. PMID:9119890
  Murdoch C and Finn A. Chemokine receptors and their role in inflammation and infectious diseases. Blood 95:3032-43 (2000)
  Sugiyama T et al. Prostaglandin F2 alpha-stimulated phospholipase D activation in osteoblast-like MC3T3-E1 cells: involvement in sustained 1,2-diacylglycerol production. Biochem J 298 ( Pt 2):479-84 (1994) PMID:8135758
  Foster DA. Regulation of mTOR by phosphatidic acid? Cancer Res 67:1-4 (2007) doi:10.1158/0008-5472.CAN-06-3016
  Delon C et al. Sphingosine kinase 1 is an intracellular effector of phosphatidic acid. J Biol Chem 279:44763-74 (2004) doi:10.1074/jbc.M405771200
  Park JB et al. Phospholipase signalling networks in cancer. Nat Rev Cancer 12:782-92 (2012) doi:10.1038/nrc3379
  Foster DA. Phosphatidic acid signaling to mTOR: signals for the survival of human cancer cells. Biochim Biophys Acta 1791:949-55 (2009) doi:10.1016/j.bbalip.2009.02.009
  PubMed ids linked to this entry: 10666319, 10807766, 11042115, 11991733, 12217395, 14769825, 15310762, 16143829, 16622417, 17054901, 17210675, 17245604, 18936782, 19264150, 19410013, 19815110, 21936578, 23076158, 24990952, 24995811, 8135758, 9119890, 9310372
